MNXR195945: 4-coumarate:CoA ligase (AMP-forming)

Reaction: diphosphate + 5-Hydroxyferuloyl-CoA + AMP = (E)-5-hydroxyferulate + 4 H(+) + ATP + CoA
Mass and charge balanced.
EC numbers: 6.2.1.12 (4-coumarate--CoA ligase)

The same reaction in each source database:
- KEGG R06583 (4-coumarate:CoA ligase (AMP-forming)): 5-Hydroxyferulic acid + CoA + ATP <=> 5-Hydroxyferuloyl-CoA + AMP + Diphosphate
- MetaCyc RXN-1122: 5-hydroxyferulate + coenzyme A + ATP => 5-hydroxy-feruloyl-CoA + AMP + diphosphate
- ModelSEED rxn04437 (4-coumarate:CoA ligase (AMP-forming); R06583): ATP + CoA + 5-Hydroxyferulate = PPi + AMP + H+ + 5-Hydroxyferuloyl-CoA
- ModelSEED rxn33659 (4-coumarate:CoA ligase (AMP-forming); rxn1072_x): ATP + CoA + 5-Hydroxyferulate = PPi + AMP + H+ + 5-Hydroxyferuloyl-CoA
